SynGO synapse annotation of Myo5b
GO-CAM causal activity model. Organism: Rattus norvegicus.
Rationale: Myosin Vb was highly enriched in dendritic spines and localized near glutamatergic synapses labeled by PSD-95 (Figure 1B). 3/11/2017 Pim - Myo5b is a known actin-based motor protein that has been shown to bind F-actin.. Experimental description: M&M: Hippocampal neuron cultures were prepared from E18 rat embryos co-IPs of endogenous proteins were done from whole rat brains Electrophysiology was done in brain slices from MyoVb Y119G transgenic mice or wild type FVB mice (Charles River)

Annotated activities:
1. activity of Myo5b [cell-based assay, confocal microscopy, immunodetection assay: PMID 18984164]
   occurs in: postsynapse (part of Schaffer collateral - CA1 synapse) [PMID 18984164]
2. activity of Myo5b [cell-based assay, confocal microscopy, immunodetection assay: PMID 18984164]
   occurs in: postsynapse (part of glutamatergic synapse (part of hippocampal formation)) [PMID 18984164]

Gene products: Myo5b